# Deoxytubulosine <=> Alangimarckine
KEGG reaction R05896

Equation:
Deoxytubulosine <=> Alangimarckine

Compounds:
* Alangimarckine (C09328, C29H37N3O3)
* Deoxytubulosine (C11817, C29H37N3O2)

Substrate-product pairs:
* Alangimarckine / Deoxytubulosine (RC00236)

Pathways:
* Isoquinoline alkaloid biosynthesis (map00950)

Comment:
* unclear reaction
